Targets of SPT10
Saccharomyces cerevisiae S288C, Saccharomyces Genome Database

Regulator gene: YJL127C, Spt10p

Activated targets (14):
- TGL2 (YDR058C), triglyceride lipase
- PHM8 (YER037W), bifunctional nucleotidase/lysophosphatidic acid phosphatase
- YJU3 (YKL094W), acylglycerol lipase
- GPT2 (YKR067W), bifunctional glycerol-3-phosphate/glycerone-phosphate O-acyltransferase GPT2
- TGL4 (YKR089C), triacylglycerol lipase
- YEH1 (YLL012W), sterol esterase
- PLB2 (YMR006C), lysophospholipase
- PLB1 (YMR008C), lysophospholipase
- TGL3 (YMR313C), bifunctional triglyceride lipase/lysophosphatidylethanolamine acyltransferase
- PLB3 (YOL011W), lysophospholipase
- DDL1 (YOR022C), putative carboxylic ester hydrolase
- TGL5 (YOR081C), triacylglycerol lipase
- ALE1 (YOR175C), lysophospholipid acyltransferase
- DGK1 (YOR311C), diacylglycerol kinase

Repressed targets (23):
- SCT1 (YBL011W), bifunctional glycerol-3-phosphate/glycerone-phosphate O-acyltransferase SCT1
- CDS1 (YBR029C), phosphatidate cytidylyltransferase
- CDC28 (YBR160W), cyclin-dependent serine/threonine-protein kinase CDC28
- ARE1 (YCR048W), sterol acyltransferase
- SLC1 (YDL052C), 1-acylglycerol-3-phosphate O-acyltransferase SLC1
- EKI1 (YDR147W), bifunctional choline kinase/ethanolamine kinase EKI1
- LPP1 (YDR503C), phosphatidate phosphatase LPP1
- CLB6 (YGR109C), B-type cyclin CLB6
- CHO2 (YGR157W), phosphatidylethanolamine N-methyltransferase
- PCT1 (YGR202C), choline-phosphate cytidylyltransferase
- GUT1 (YHL032C), glycerol kinase
- EPT1 (YHR123W), bifunctional diacylglycerol cholinephosphotransferase/ethanolaminephosphotransferase
- AYR1 (YIL124W), acylglycerone-phosphate reductase
- OPI3 (YJR073C), bifunctional phosphatidyl-N-methylethanolamine N-methyltransferase/phosphatidyl-N-dimethylethanolamine N-methyltransferase
- SPO14 (YKR031C), phospholipase D
- CLB4 (YLR210W), B-type cyclin CLB4
- PAH1 (YMR165C), phosphatidate phosphatase PAH1
- APP1 (YNL094W), phosphatidate phosphatase APP1
- CPT1 (YNL130C), diacylglycerol cholinephosphotransferase
- PSD1 (YNL169C), phosphatidylserine decarboxylase 1
- GPD2 (YOL059W), glycerol-3-phosphate dehydrogenase (NAD(+)) GPD2
- DGA1 (YOR245C), diacylglycerol O-acyltransferase
- CLB5 (YPR120C), B-type cyclin CLB5
